A KEGG ortholog group

Pathways:
* Plant hormone signal transduction (map04075)

Functional classification:
* KEGG Orthology (KO) > Brite Hierarchies > Protein families: genetic information processing > Transcription factors
* Transcription factors > Eukaryotic type > Other transcription factors > AP2/ERF

The ortholog described above: ethylene-responsive transcription factor 2
KEGG ortholog K14517
Symbol: ERF2

Genes in model organisms:
* Arabidopsis thaliana (thale cress): ERF2

References:
* Fujimoto SY et al. Arabidopsis ethylene-responsive element binding factors act as transcriptional activators or repressors of GCC box-mediated gene expression. Plant Cell 12:393-404 (2000) doi:10.1105/tpc.12.3.393
* Ohta M et al. Three ethylene-responsive transcription factors in tobacco with distinct transactivation functions. Plant J 22:29-38 (2000) doi:10.1046/j.1365-313x.2000.00709.x
